# 4-Hydroxychalcone
KEGG compound C14231

Properties:
* Formula: C15H12O2
* Exact mass: 224.0837
* Mol weight: 224.25

Classification:
* Lipids > PK  Polyketides > PK12 Flavonoids > PK1212 Chalcones and dihydrochalcones

Cross-references:
* CAS: 20426-12-4
* PubChem: 7847041
* ChEBI: 34423
* PDB-CCD: IPJ[PDBj]
* NIKKAJI: J124.941J
